Reduced ferredoxin:dinitrogen oxidoreductase (ATP-hydrolysing)
KEGG reaction R00067

Equation:
2 e- + 2 H+ <=> Hydrogen

Compounds:
H+ (C00080, H)
Hydrogen (C00282, H2)
e- (C05359)

Enzymes:
1.18.3.1 Transferred to (EC 1.18.6.1)

Comment:
a part of multi-step reaction (see R05185, R00002+R00067+R00153+R02802+R04782)
